Organism: Ovophis monticola
EC: 3.1.1.4
Specific function: Snake venom phospholipase A2 (PLA2) that inhibits the ADP- and collagen-induced human platelet aggregation (By similarity). Exhibits strong hydrolytic activities and prefers the anionic micelles (dPPC with deoxycholate) to the zwitterionic micelles (dPPC with Triton X-100). PLA2 catalyzes the calcium-dependent hydrolysis of the 2-acyl groups in 3-sn-phosphoglycerides.

## Associated metabolites
Triton X-100

## Gene Ontology
Biological process: phospholipid metabolic process; lipid catabolic process; arachidonic acid secretion
Cellular component: extracellular region; host extracellular space
Molecular function: calcium ion binding; phospholipase A2 activity; toxin activity; phospholipase A2 activity (consuming 1,2-dipalmitoylphosphatidylcholine); phospholipase A2 activity consuming 1,2-dioleoylphosphatidylethanolamine)

## References
PMID 22115990

Protein: Acidic phospholipase A2 Omo-E6 (UniProt P0DJJ7, HMDBP14596); also called svPLA2, Phosphatidylcholine 2-acylhydrolase